high confidence
Organism: Homo sapiens
Source: CSPA, flag

Members (996):
1. A2M, ABCA7, ABCA8, ABCB1, ABCC1, ABI3BP, ACE, ACHE, ACKR3, ACP2, ACTN1, ACVR1, ACVR2A, ACVR2B, ADAM10, ADAM12, ADAM15, ADAM17, ADAM19, ADAM22, ADAM8, ADAM9, ADAMTS15, ADAMTSL4, ADGRA2, ADGRA3, ADGRE2, ADGRE3, ADGRE5, ADGRF1, ADGRF5, ADGRG1, ADGRG2, ADGRG6, ADGRL2, ADGRL4, ADORA1, ADRA2A, ADRA2C, ADRB2, AEBP1, AGRN, AGTR1, AGTR2, AHSG, ALCAM, ALPL, ALPP, AMBP, AMIGO1
2. AMIGO2, ANGPT1, ANGPTL1, ANGPTL2, ANGPTL4, ANO5, ANO6, ANO9, ANPEP, ANTXR1, APCDD1, APLNR, APLP1, APLP2, APOB, APOD, APOH, AREG, ARSF, ASIC1, ASPN, ATP1A1, ATP1A3, ATP1B1, ATP1B2, ATP1B3, ATP6AP1, ATP6V0A2, ATRAID, ATRN, AXL, BACE1, BCAM, BCAN, BCHE, BDNF, BGN, BMP1, BMPR2, BSG, BST1, BST2, BTD, BTLA, BTN2A1, BTN3A3, C11orf24, C1QTNF2, C1orf159, C3
3. C4A, C4BPA, C4BPB, C6orf120, CA12, CACHD1, CACNA2D1, CACNA2D2, CADM1, CADM2, CADM3, CADM4, CALCRL, CALR, CALU, CANX, CAPNS1, CASD1, CCDC126, CCDC80, CCR4, CCR7, CD101, CD109, CD14, CD160, CD163, CD164, CD180, CD19, CD1B, CD1C, CD1D, CD2, CD200, CD200R1, CD22, CD226, CD244, CD27, CD274, CD276, CD28, CD302, CD33, CD34, CD3D, CD3G, CD4, CD40
4. CD40LG, CD44, CD46, CD47, CD48, CD5, CD55, CD58, CD59, CD6, CD63, CD68, CD7, CD74, CD79A, CD79B, CD80, CD83, CD84, CD86, CD96, CDCP1, CDH1, CDH10, CDH11, CDH13, CDH15, CDH17, CDH19, CDH2, CDH3, CDH4, CDH5, CDH6, CDH8, CDH9, CDON, CDSN, CEACAM1, CEACAM6, CEACAM8, CELSR1, CELSR2, CELSR3, CFH, CGN, CHGA, CHL1, CHRNA3, CLCA2
5. CLDN12, CLEC12A, CLEC14A, CLEC2D, CLEC5A, CLMP, CLU, CMKLR1, CNNM2, CNNM3, CNNM4, CNR2, CNTFR, CNTN1, CNTN3, CNTNAP1, CNTNAP2, COL11A1, COL12A1, COL14A1, COL1A1, COL1A2, COL26A1, COL2A1, COL3A1, COL5A1, COL5A2, COL5A3, COL6A1, COL6A2, COL6A3, COL6A5, COL6A6, COL7A1, CP, CPD, CPM, CPQ, CPZ, CR1, CR2, CRB2, CREG1, CRELD2, CRIM1, CRLF1, CRLF2, CRTAP, CSF1, CSF2RA
6. CSF2RB, CSPG4, CSPG5, CTSD, CXADR, CXCL16, CXCR1, CXCR3, CXCR5, CYBB, CYSLTR1, CYTH1, DAG1, DCBLD1, DCBLD2, DCHS1, DCN, DCT, DDR2, DGCR2, DKK3, DMXL2, DNER, DPEP1, DPP4, DPP7, DSC2, DSG2, DYNC2H1, ECE1, EDNRA, EFEMP1, EFNA1, EFNA4, EFNA5, EFNB1, EFNB2, EFNB3, EGFR, ELAPOR2, ELFN1, ELFN2, EMB, EMC1, EMILIN1, EMILIN2, ENG, ENO1, ENPP1, ENPP3
7. ENPP4, EPCAM, EPDR1, EPHA1, EPHA2, EPHA3, EPHA4, EPHA5, EPHB1, EPHB2, EPHB3, EPHB4, ERBB2, ERBB3, ESAM, EVI2A, EXTL2, F11R, F13A1, F2, F2R, F2RL3, F3, F5, FAM171A1, FAM171A2, FAM174A, FAM174B, FAP, FAS, FAT1, FAT3, FAT4, FBLN2, FBN1, FBN2, FCAR, FCER2, FCGR1A, FCGR2A, FCGR2B, FCGR3A, FCGR3B, FCGRT, FCRL2, FCRL3, FCRL5, FCRL6, FGA, FGB
8. FGFR1, FGFR2, FGFR3, FGFR4, FGFRL1, FGL2, FKRP, FLRT1, FLRT2, FLT1, FLT3, FLT4, FN1, FNDC5, FOLR1, FRAS1, FREM2, FSTL1, FZD4, GABRA2, GABRB3, GALNT1, GDF15, GFRA1, GFRA2, GLG1, GLMP, GNPTG, GP5, GPC1, GPC4, GPC5, GPI, GPM6B, GPNMB, GPR107, GPR132, GPR174, GPR176, GPR39, GPR65, GPRC5A, GREM1, GRIA2, GRID1, GRIK3, GRN, HEG1, HEPACAM, HEPACAM2
9. HFE, HHIP, HHLA2, HLA-A, HLA-B, HLA-C, HLA-DPA1, HLA-DPB1, HLA-DQA1, HLA-DQA2, HLA-DQB1, HLA-DQB2, HLA-DRA, HLA-DRB1, HLA-DRB3, HLA-DRB4, HLA-DRB5, HLA-E, HLA-F, HMCN1, HNRNPK, HP, HPX, HSPG2, HTR1D, HTR2B, HYAL2, ICAM1, ICAM2, ICAM3, ICAM5, ICOSLG, IFI30, IFNAR1, IFNAR2, IFNGR1, IGDCC4, IGF1R, IGF2R, IGFBP3, IGHG1, IGHG2, IGHG4, IGHM, IGLON5, IGSF1, IGSF3, IGSF8, IL10RA, IL10RB
10. IL13RA1, IL13RA2, IL17D, IL17RA, IL17RB, IL17RD, IL18R1, IL1R1, IL1R2, IL1RAP, IL1RL2, IL27RA, IL2RA, IL2RB, IL2RG, IL3RA, IL4R, IL5RA, IL6ST, IL7R, INHBE, INSR, ISLR, ITFG1, ITGA1, ITGA10, ITGA11, ITGA2, ITGA2B, ITGA3, ITGA4, ITGA5, ITGA6, ITGA7, ITGA8, ITGA9, ITGAE, ITGAL, ITGAM, ITGAV, ITGAX, ITGB1, ITGB2, ITGB3, ITGB4, ITGB5, ITGB6, ITGB7, ITGB8, ITIH2
11. ITM2B, ITPRIP, JAG1, JAG2, JAM2, JAM3, JAML, KCNA3, KIR2DL3, KIR2DL5A, KIR2DS1, KIR2DS4, KIR3DL1, KIRREL1, KIT, KITLG, KLRG1, KNG1, KRT1, L1CAM, LAIR1, LAMA1, LAMA2, LAMA3, LAMA4, LAMA5, LAMB1, LAMB2, LAMB3, LAMC1, LAMC2, LAMP1, LAMP2, LAMP3, LDLR, LEPR, LGALS3BP, LIFR, LILRA1, LILRA5, LILRB1, LIPG, LMAN2, LMAN2L, LNPEP, LOX, LOXL4, LPAR5, LRFN1, LRP1
12. LRP10, LRP11, LRP12, LRP1B, LRP2, LRP4, LRP5, LRRC15, LRRC25, LRRC32, LRRC4B, LRRN1, LRRN4CL, LSAMP, LTB4R, LTBP1, LTBP3, LTBR, LTF, LUM, LY6K, LY75, LY9, LYPD3, M6PR, MAN2B2, MCAM, MCOLN1, MDGA1, MEGF8, MELTF, MERTK, MET, MFAP3, MFAP3L, MFAP4, MFAP5, MFGE8, MFSD4B, MIA3, MICA, MICB, MILR1, MME, MMGT1, MMP13, MMRN1, MOXD1, MPIG6B, MPZ
13. MPZL1, MPZL2, MR1, MRC1, MRC2, MRGPRF, MS4A1, MSLN, MST1R, MUC16, MUC4, MXRA5, MXRA8, MYOF, NAGPA, NCAM1, NCAM2, NCLN, NCR3, NCR3LG1, NCSTN, NECTIN1, NECTIN2, NECTIN3, NEGR1, NELL1, NEO1, NEU1, NFASC, NID2, NLGN1, NLGN2, NLGN4X, NMUR1, NOMO3, NOTCH1, NOTCH2, NPC1, NPR1, NPR2, NPR3, NPTN, NPTX2, NPY1R, NRCAM, NRP1, NRP2, NT5E, NTM, NTN3
14. NTNG1, NTRK1, NTRK2, NTRK3, NTSR1, NUP210, NXPH4, OGN, OLFM1, OLFML2A, OLFML2B, OLFML3, OLR1, OPCML, ORM1, OSCAR, OSMR, OSTM1, P2RX7, P2RY10, P2RY11, P2RY8, P3H1, PANX1, PARM1, PCDH1, PCDH15, PCDH17, PCDH18, PCDH19, PCDH20, PCDH7, PCDH9, PCDHA10, PCDHA11, PCDHA6, PCDHGA12, PCDHGA8, PCDHGA9, PCDHGB1, PCDHGB4, PCDHGB5, PCDHGB7, PCDHGC3, PCDHGC5, PDCD1, PDCD1LG2, PDGFRA, PDGFRB, PEAR1
15. PECAM1, PGAP6, PI16, PIEZO1, PIGT, PILRA, PKHD1L1, PLA2G3, PLA2R1, PLAT, PLAU, PLAUR, PLBD1, PLPP1, PLPP3, PLTP, PLVAP, PLXDC1, PLXNA1, PLXNA2, PLXNA3, PLXNA4, PLXNB1, PLXNB2, PLXNB3, PLXNC1, PLXND1, PMEL, PMEPA1, PODXL, PODXL2, PON1, POPDC1, POSTN, PRELP, PRF1, PRG2, PRNP, PROCR, PROM1, PROM2, PRSS23, PRSS35, PTAFR, PTGDR2, PTGER2, PTGER3, PTGFRN, PTGIR, PTK7
16. PTPRA, PTPRB, PTPRC, PTPRD, PTPRF, PTPRG, PTPRJ, PTPRK, PTPRM, PTPRQ, PTPRS, PTPRZ1, PTTG1IP, PVR, PXDN, QSOX1, QSOX2, RAB5C, RAET1G, RAMP3, RECK, RELL1, RET, RHBDF2, RNF13, RNF130, RNF149, ROBO1, ROR1, ROR2, RPN1, RPN2, RTN4R, RYK, S1PR1, S1PR2, S1PR3, S1PR4, S1PR5, SCARA5, SCARB1, SCARF2, SCN2B, SCN4B, SCNN1D, SDK1, SDK2, SEL1L, SELL, SELP
17. SELPLG, SEMA3A, SEMA3C, SEMA4A, SEMA4B, SEMA4C, SEMA4D, SEMA4F, SEMA4G, SEMA5A, SEMA6B, SEMA7A, SERPINA1, SERPINA3, SERPINB2, SERPINE2, SERPINF1, SERPING1, SERPINI1, SEZ6L2, SGCB, SGCD, SGCE, SGCZ, SIDT2, SIGLEC1, SIGLEC10, SIGLEC12, SIGLEC5, SIGLEC6, SIGLEC7, SIGLEC9, SIRPA, SIRPB1, SIRPG, SLAMF1, SLAMF6, SLAMF7, SLC12A6, SLC12A7, SLC12A9, SLC14A1, SLC22A16, SLC23A2, SLC26A5, SLC29A1, SLC29A2, SLC29A4, SLC2A1, SLC2A4
18. SLC38A1, SLC39A10, SLC39A14, SLC39A6, SLC3A2, SLC44A1, SLC46A1, SLC4A7, SLC6A6, SLC7A5, SLC8A1, SLC8B1, SLC9A1, SLCO2A1, SLCO3A1, SLCO4A1, SLCO4C1, SLIT2, SLIT3, SLITRK2, SLITRK3, SLITRK4, SLITRK6, SMO, SMPDL3B, SORCS1, SORCS2, SORL1, SORT1, SPPL2A, SPPL2B, SPRING1, SSR1, SSR2, ST3GAL1, ST3GAL4, STAB1, STEAP4, STIM1, STS, SUCNR1, SUCO, SUSD1, SUSD2, SUSD5, SV2A, TACSTD2, TBXA2R, TCTN2, TEK
19. TENM1, TENM2, TF, TFPI, TFPI2, TFRC, TGFB1, TGFBR2, TGFBR3, THBD, THSD1, THSD4, THSD7A, THY1, TIE1, TIGIT, TIMP1, TLL1, TLL2, TLR1, TLR2, TLR3, TLR4, TLR9, TM2D1, TM2D3, TM9SF1, TM9SF3, TMCO3, TMED4, TMED7, TMED9, TMEFF1, TMEM131L, TMEM132A, TMEM132E, TMEM231, TMEM25, TMEM87A, TMEM87B, TMEM9, TMIGD2, TMPRSS5, TMX3, TMX4, TNC, TNFRSF11A, TNFRSF11B, TNFRSF14, TNFRSF17
20. TNFRSF1A, TNFRSF21, TNFRSF25, TNFRSF8, TNFRSF9, TNFSF18, TNXB, TPBG, TRHR, TRIL, TRPV2, TSHR, TTYH2, TTYH3, TXNDC15, TYR, TYRO3, TYRP1, UGT1A9, UGT8, ULBP2, ULBP3, UNC5A, UNC5B, UNC5C, VAMP5, VASN, VCAM1, VCAN, VDAC1, VEGFC, VIPR1, VNN1, VNN2, VSIG10, VSIR, VSTM1, VSTM4, VTN, VWF, WNT11, WNT5A, WNT5B, YBX1, ZDHHC5, ZP4